MNXR130132: streptopain

Reaction: 2-Aminobenzoyl-QIK + EN-3-nitrotyrosine = 2-Aminobenzoyl-QIKEN-3-nitrotyrosine + H2O
Not balanced or not checked.
Compounds:
- 2-Aminobenzoyl-QIK (MNXM165823; sabiorkM:26029)
- EN-3-nitrotyrosine (MNXM167682; sabiorkM:26030)
- 2-Aminobenzoyl-QIKEN-3-nitrotyrosine (MNXM165824; sabiorkM:26031)
- H2O (WATER; mnx:WATER), H2O, charge 0, SMILES [H]O[H]
EC numbers: 3.4.22.10 (streptopain)

The same reaction in each source database:
- SABIO-RK 10895: H2O + 2-Aminobenzoyl-QIKEN-3-nitrotyrosine = 2-Aminobenzoyl-QIK + EN-3-nitrotyrosine
